Pathway: chorismate biosynthesis
Organism: Brucella suis biovar 1 (strain 1330)

Class: Metabolic intermediate biosynthesis

Sub-pathway: chorismate from D-erythrose 4-phosphate and phosphoenolpyruvate
Step 2 of 7: 3-dehydroquinate synthase, gene aroB (BR2028), UniProt P63616, EC 4.2.3.4
  7-phospho-2-dehydro-3-deoxy-D-arabino-heptonate = 3-dehydroquinate + phosphate [RHEA:21968]
  Cofactors: NAD(+), Co(2+), Zn(2+)
  Location: Cytoplasm
  Evidence for the pathway: by sequence model
Step 3 of 7: 3-dehydroquinate dehydratase, gene aroQ (BR0908), UniProt Q8G120, EC 4.2.1.10
  3-dehydroquinate = 3-dehydroshikimate + H2O [RHEA:21096]
  Function: Catalyzes a trans-dehydration via an enolate intermediate.
  Evidence for the pathway: by sequence model
Step 4 of 7: Shikimate dehydrogenase (NADP(+)), gene aroE (BR2069), UniProt Q8FY21, EC 1.1.1.25
  shikimate + NADP(+) = 3-dehydroshikimate + NADPH + H(+) [RHEA:17737]
  Evidence for the pathway: by sequence model
Step 5 of 7: Shikimate kinase, gene aroK (BR2029), UniProt Q8FY59, EC 2.7.1.71
  shikimate + ATP = 3-phosphoshikimate + ADP + H(+) [RHEA:13121]
  Cofactors: Mg(2+)
  Location: Cytoplasm
  Evidence for the pathway: by sequence model
Step 6 of 7: 3-phosphoshikimate 1-carboxyvinyltransferase, gene aroA (BR0025), UniProt Q8G3C4, EC 2.5.1.19
  3-phosphoshikimate + phosphoenolpyruvate => 5-O-(1-carboxyvinyl)-3-phosphoshikimate + phosphate [RHEA:21256]
  Location: Cytoplasm
  Function: Catalyzes the transfer of the enolpyruvyl moiety of phosphoenolpyruvate (PEP) to the 5-hydroxyl of shikimate-3-phosphate (S3P) to produce enolpyruvyl shikimate-3-phosphate and inorganic phosphate.
  Evidence for the pathway: by sequence model
Step 7 of 7: Chorismate synthase, gene aroC (BR0428), UniProt P63608, EC 4.2.3.5
  5-O-(1-carboxyvinyl)-3-phosphoshikimate = chorismate + phosphate [RHEA:21020]
  Cofactors: FMNH2
  Function: Catalyzes the anti-1,4-elimination of the C-3 phosphate and the C-6 proR hydrogen from 5-enolpyruvylshikimate-3-phosphate (EPSP) to yield chorismate, which is the branch point compound that serves as the starting substrate for the three terminal pathways of aromatic amino acid biosynthesis. This reaction introduces a second double bond into the aromatic ring system.
  Evidence for the pathway: by sequence model
